Pathway figure: JAK2 Alterations in Acute Lymphoblastic Leukemia: Molecular Insights for Superior Precision Medicine Strategies
Paper: JAK2 Alterations in Acute Lymphoblastic Leukemia: Molecular Insights for Superior Precision Medicine Strategies. Charlotte EJ. Downes, et al. Front Cell Dev Biol. 2022;10:942053. PMC9315936, F4
Possible Homo sapiens genes, matched automatically to the figure's text: JAK2, CRLF2, TSLP

Caption: JAK2 mutations in hematological malignancies. (A) Model of JAK2 JH2-JH1 interface showing the positions of known activating JAK2 mutations. The JAK2 JH2-JH1 model was generated by using molecular dynamics simulations and annotated using ChimeraX-1.2.5 (University of California). The JH2 (pseudokinase domain) N-terminal (residues 536–629) and C-terminal (residues 630–839) lobe are colored in light blue and green respectively. The JH1 (kinase domain) N-terminal (residues 840–931) and C-terminal (932–1,132) lobes are colored in pink and purple respectively. Residues that when mutated are known to be activating are shown as red spheres (α carbon). Two critical inhibitory phosphorylation sites, pS523 and pY570, are encircled. Other key residues predicted to be involved in activating JAK2 mechanisms are colored in red and presented with amino acid side chains shown. Proposed interactions are represented by dashed lines. Figure adapted from , , and . (B) Schematic representation of JAK/STAT signaling pathway activation through mutant-JAK2. CRLF2 (dark grey) heterodimerizes with IL-7Rα (light grey) to form the cytokine receptor for TSLP. The JAK2 FERM and SH2-like domains associate with the cytoplasmic juxtamembrane motifs of the receptor to recruit JAK2 to the cell membrane. The four domains of JAK2 are presented: FERM (green), SH2-like (orange), pseudokinase (JH2, purple), and kinase (JH1, blue). JAK2 is shown bound to ATP (black). The proposed model of mutant-JAK2 activation suggests that mutations such as JAK2 p. R683G (represented by a yellow sphere) disrupt the JH2-mediated autoinhibitory interaction with the kinase domain. This shifts the equilibrium of JAK2 from the inactive, auto-inhibited state towards the partially active state, supporting mutant-JAK2 dimerisation. Although mutant-JAK2 alone remains dependent on cytokine binding, additional mechanisms such as receptor overexpression may promote malignant transformation. Adapted from “Cytokine Signaling through the JAK-STAT Pathway” (BioRender.com, 2021).
